Organism: Homo sapiens
General function: Involved in dTDP-4-dehydrorhamnose reductase activity
Specific function: Non-catalytic regulatory subunit of S-adenosylmethionine synthetase 2 (MAT2A), an enzyme that catalyzes the formation of S-adenosylmethionine from methionine and ATP. Regulates the activity of S-adenosylmethionine synthetase 2 by changing its kinetic properties, rendering the enzyme more susceptible to S-adenosylmethionine inhibition.
Domains: RmlD_sub_bind (PF04321)

## Reactions
reaction R00177 (experimental data)
reaction R04771 (experimental data)

## Associated metabolites
L-Methionine (PMID 17139284, 17016423, 11337507); S-Adenosylmethionine; Se-Adenosylselenomethionine; Selenomethionine; Pyrophosphate; Adenosine triphosphate; Phosphate; Water

## Pathways
Cystathionine Beta-Synthase Deficiency (SMP00177); Cysteine and methionine metabolism (map00270); Glycine N-methyltransferase Deficiency (SMP00222); Glycine, serine and threonine metabolism (map00260); Homocystinuria-megaloblastic anemia due to defect in cobalamin metabolism, cblG complementation type (SMP00570); Hypermethioninemia (SMP00341); Methionine Adenosyltransferase Deficiency (SMP00221); Methionine Metabolism (SMP00033); Methylenetetrahydrofolate Reductase Deficiency (MTHFRD) (SMP00340); S-adenosyl-L-methionine biosynthesis; S-Adenosylhomocysteine (SAH) Hydrolase Deficiency (SMP00214); Sarcosine Oncometabolite Pathway (SMP02313); Selenocompound metabolism (map00450); Spermidine and Spermine Biosynthesis (SMP00445)

## Gene Ontology
Biological process: S-adenosylmethionine biosynthetic process; extracellular polysaccharide biosynthetic process; sulfur amino acid metabolic process; one-carbon metabolic process; methylation; xenobiotic metabolic process
Cellular component: methionine adenosyltransferase complex; nucleus; mitochondrion; cytosol
Function: oxidoreductase activity, acting on the ch-oh group of donors, nad or nadp as acceptor; dtdp-4-dehydrorhamnose reductase activity; oxidoreductase activity, acting on ch-oh group of donors; binding; oxidoreductase activity; catalytic activity
Molecular function: dTDP-4-dehydrorhamnose reductase activity; methionine adenosyltransferase regulator activity; nucleotide binding
Process: metabolic process; polysaccharide biosynthetic process; primary metabolic process; extracellular polysaccharide biosynthetic process; cellular polysaccharide biosynthetic process; carbohydrate metabolic process; polysaccharide metabolic process

## References
PMID 14702039, PMID 15489334, PMID 11230166, PMID 12975309, PMID 10644686, PMID 12880961, PMID 11337507, PMID 12671891

Protein: Methionine adenosyltransferase 2 subunit beta (gene MAT2B, UniProt Q9NZL9, HMDBP03965); also called DTDP-4-keto-6-deoxy-D-glucose 4-reductase, MAT II beta, Methionine adenosyltransferase II beta, Putative dTDP-4-keto-6-deoxy-D-glucose 4-reductase